A KEGG ortholog group

[Reactions catalysed]
* 6 ATP + 3 2,3-Dihydroxybenzoate + 3 L-Serine <=> Enterochelin + 6 AMP + 6 Diphosphate (R07644)

[Pathways]
* Biosynthesis of siderophore group nonribosomal peptides (map01053)
* Biosynthesis of secondary metabolites (map01110)

[Functional classification]
* KEGG Orthology (KO) > Brite Hierarchies > Protein families: metabolism > Polyketide biosynthesis proteins
* Enzymes > 6. Ligases > 6.2  Forming carbon-sulfur bonds > 6.2.1  Acid-thiol ligases > 6.2.1.72  this ortholog
* Enzymes > 6. Ligases > 6.3  Forming carbon-nitrogen bonds > 6.3.2  Acid-D-amino-acid ligases (peptide synthases) > 6.3.2.14  enterobactin synthase
* Polyketide biosynthesis proteins > Nonribosomal peptide synthetase (NRPS) > Iterative NRPS > Enterobactin synthetase

Name of this ortholog: L-serine---[L-seryl-carrier protein] ligase
KEGG ortholog K02364
Symbol: entF
EC: 6.3.2.14, 6.2.1.72

[Genes in model organisms]
* Escherichia coli K-12 MG1655: entF

[Cross-references]
* COG: COG1020 COG3319
* GO: 0009366

[References]
* Rusnak F et al. Biosynthesis of the Escherichia coli siderophore enterobactin: sequence of the entF gene, expression and purification of EntF, and analysis of covalent phosphopantetheine. Biochemistry 30:2916-27 (1991) PMID:1826089
